Cyclin D associated events in G1

Organism: Homo sapiens
Source: Reactome R-HSA-69231

Part of: G1 Phase
Contains the pathways:
- Drug-mediated inhibition of CDK4/CDK6 activity

Three D-type cyclins are essential for progression from G1 to S-phase. These D cyclins bind to and activate both CDK4 and CDK6. The formation of all possible complexes between the D-type cyclins and CDK4/6 is promoted by the proteins, p21(CIP1/WAF1) and p27(KIP1). The cyclin-dependent kinases are then activated due to phosphorylation by CAK. The cyclin dependent kinases phosphorylate the RB1 protein and RB1-related proteins p107 (RBL1) and p130 (RBL2). Phosphorylation of RB1 leads to release of activating E2F transcription factors (E2F1, E2F2 and E2F3). After repressor E2Fs (E2F4 and E2F5) dissociate from phosphorylated RBL1 and RBL2, activating E2Fs bind to E2F promoter sites, stimulating transcription of cell cycle genes, which then results in proper G1/S transition. The binding and sequestration of p27Kip may also contribute to the activation of CDK2 cyclin E/CDK2 cyclin A complexes at the G1/S transition (Yew et al., 2001).

Steps, following the curated links (steps without a link are placed after those that make their inputs):

1. Association of INK4 family proteins with CDK4/6
Prior to mitogen activation, the inhibitory proteins of the INK4 family (p15, p16, p18, and p19) associate with the catalytic domains of free CDK4 and CDK6, preventing their association with D type cyclins (CCND1, CCND2 and CCND3), and thus their activation and their inhibitory phosphorylation of the RB family (Serrano et al. 1993, Hannon and Beach 1994, Guan et al. 1994, Guan et al. 1996, Parry et al. 1995). Inactivation and defects of RB1 strongly upregulate p16INK4A (Parry et al. 1995).
Reaction: CDK4,CDK6 + INK4 -> CDK4,CDK6:INK4
Location: cytosol
Where:
  CDK4,CDK6 = any of Cdk4, Cdk6
  INK4 = any of CDKN2B, MTS1 (CDKN2A), CDKN2C, CDKN2D
  CDK4,CDK6:INK4 = complex of CDK4,CDK6, INK4
Evidence (PubMed): 8259215, 8001816, 8741839, 8078588, 7859739
Follows, from another pathway: Translation of p16INK4A mRNA is inhibited by miR-24 (in Oncogene Induced Senescence); Activated CEBPB stimulates transcription of CDKN2B (in Senescence-Associated Secretory Phenotype (SASP)); SMAD2/3:SMAD4:SP1 complex stimulates transcription of CDKN2B (in SMAD2/SMAD3:SMAD4 heterotrimer regulates transcription)

2. Formation of CDK4/6:CCND complexes
The cyclin-dependent kinase CDK4 or CDK6 forms a complex with one of the cyclin D family (CCND) members: cyclin D1 (CCND1), cyclin D2 (CCND2) or cyclin D3 (CCND3) (Matsushime et al. 1992, Meyerson and Harlow 1994, La Baer et al. 1997, Bagui et al. 2003, Cerqueira et al. 2014). This association is regulated by mitogenic pathways (Cheng et al. 1998, Depoortere et al. 1998). While the binding of Cip/Kip CDK-inhibitors (CDKIs) (CDKNA1 - p21Cip, CDKN1B - p27Kip or CDKN1C - p57Kip2) stabilizes CDK4/6:CCND complexes by decreasing their dissociation rate (La Baer et al. 1997; reviewed by Sherr and Roberts 1999), CIP/KIP CDKIs are not needed for binding of CDK4 or CDK6 to CCNDs and activity of CDK4/6:CCND complexes (Bagui et al. 2000, Sugimoto et al. 2002, Bagui et al. 2003, Cerqueira et al. 2014; reviewed by Bockstaele et al 2006).
Reaction: CDK4,CDK6 + Cyclin D -> CDK4,CDK6:CCND
Location: cytosol
Negative regulators: CDK4,CDK6:INK4 (active unit: INK4)
Where:
  Cyclin D = any of CCND1, CCND2, CCND3
  CDK4,CDK6:CCND = complex of CDK4,CDK6, Cyclin D
Evidence (PubMed): 1423597, 17092340, 8114739, 11073976, 12444543, 9508775, 9106657, 14517297, 10385618, 9448290, 24515438
Follows, from another pathway: Estrogen-responsive CCND1 gene expression (in Estrogen-dependent gene expression); ESR1-dependent CCND1 expression (in Estrogen-dependent nuclear events downstream of ESR-membrane signaling); Expression of CCND1 is stimulated by CTNNB1:TCF4,LEF1 and inhibited by VENTX:TCF4,LEF1 (in Transcriptional Regulation by VENTX)
Leads to: step 3, step 5
Leads on, in another pathway, to: CDK4 phosphorylates RUNX2 (in Transcriptional regulation by RUNX2)

3. Cip/Kip CDK inhibitors bind CDK4/6:CCND complexes
Binding of CDK inhibitors of the Cip/Kip family, CDKNA1 (p21Cip), CDKN1B (p27Kip) or CDKN1C (p57Kip2) to the complex of CDK4 or CDK6 and cyclin D family members (CCND1, CCND2 or CCND3), inhibits kinase activity of the CDK4/6:CCND complexes but at the same time increases their stability and, hence, their abundance (La Baer et al. 1997, Bagui et al. 2003, Cerqueira et al. 2014; reviewed by Bockstaele et al. 2006). Based on structural studies of CDKN1B, Cip/Kip inhibitors simultaneously interact with CDK4/6 and CCNDs (Liu et al. 2010). Phosphorylation of CDKN1B on threonine residues T157 and T198 by activated AKT in early G1 may precede binding of CDKN1B to CDK4/6:CCND complexes (Larrea et al. 2008).
Reaction: Cip/Kip CDKIs + CDK4,CDK6:CCND -> CDK4/6:CCND:CDKN1A/B/C
Location: cytosol
Where:
  Cip/Kip CDKIs = any of CDKN1A, CDKN1B, CDKN1C
  CDK4/6:CCND:CDKN1A/B/C = complex of Cip/Kip CDKIs, CDK4,CDK6:CCND
Evidence (PubMed): 17092340, 18710949, 9106657, 14517297, 20843055, 24515438
Leads to: step 4, step 5

4. Tyrosine kinases phosphorylate Cip/Kip inhibitors bound to CDK4/6:CCND complexes
Phosphorylation of Cip/Kip cyclin-dependent kinase (CDK) inhibitors CDKN1A (p21Cip), CDKN1B (p27Kip1) and CDKN1C (p57Kip2) on conserved tyrosine residues Y77, Y88 and Y91, respectively, can convert them from bound inhbitors to bound non-inhibitors of CDK4 or CDK6 complexes with D cyclins by dislodging them from the active site of CDK4 or CDK6. This mechanism was studied in most detail on the example of CDKN1B associated with the CDK2:CCNA complex (Grimmler et al. 2007) and the CDK4:CCND1 complex (James et al. 2008, Patel et al. 2015). For a review of this topic, please refer to Blain 2008.
CDKN1A can be phosphorylated at tyrosine residue Y77 by protein tyrosine kinase ABL1 (Hukkelhoven et al. 2012). CDKN1B can be phosphorylated at tyrosine residue Y88, and probably also at the adjacent Y89, by protein tyrosine kinases ABL1 (Grimmler et al. 2007, James et al. 2008, Ray et al. 2009, Ou et al. 2011), LYN (Grimmler et al. 2007), SRC (Larrea et al. 2008), JAK2 (Jakel et al. 2011) and PTK6 (Patel et al. 2015). CDKN1C can be phosphorylated at tyrosine residue Y91 by protein tyrosine kinase ABL1 (Borriello et al. 2011).
Dislodgment of the tyrosine phosphorylated 3-10 helix of Cip/Kip CDK inhibitors from the active site of cyclin D-bound CDK4 or CDK6 results in increased catalytic activity of CDK4 or CDK6 by allowing ATP binding to the active site, but also by enabling activating phosphorylation of the T-loop of CDK4 or CDK6 phosphorylation by CDK7 in complex with cyclin H (Ray et al. 2009).
SRC-mediated phosphorylation of CDKN1B on tyrosine residue Y88 was shown to reduce protein stability of CDKN1B (Chu et al. 2007).
Without overexpression of BCR-ABL or SRC-family tyrosine kinases in several cell systems, tyrosine phosphorylated p27 is either undetectable or a very low abundance species (Ishida et al. 2000, Jaimes et al. 2008, Grimmler et al. 2007) that does not bind preferentially to CDK4 (Jaimes et al. 2008). Therefore, tyrosine phosphorylation of p27 is unlikely to be the sole explanation of the full activity of p27-bound CDK4:CCND complexes reported in previous studies (Blain et al. 1997, Coulonval et al. 2003, Bockstaele et al. 2006). It has been proposed that stoichiometry of the Cip/Kip complex with CDK4 or CDK6 and cyclin D, in addition to or alternative to tyrosine phosphorylation of Cip/Kip CDK inhibitors, determines their inhibitory role where binding of more than one molecule of CDKN1A, CDKN1B or CDKN1C would be needed to achieve inhibition of the CDK4/6:CCND complex (reviewed by Paternot et al. 2010).
Reaction: CDK4/6:CCND:CDKN1A/B/C + ATP -> CDK4/6:CCND:p-Y77-CDKN1A,p-Y88-CDKN1B,(p-Y91-CDKN1C) + ADP
Location: cytosol
Catalysed by: (p-Y342-PTK6,p-Y397-LYN,p-Y226,Y393-ABL1,p-Y419-SRC,p-5Y-JAK2), protein tyrosine kinase activity (EC 2.7.10.2)
Where:
  CDK4/6:CCND:p-Y77-CDKN1A,p-Y88-CDKN1B,(p-Y91-CDKN1C) = complex of p-Y77-CDKN1A,p-Y88-CDKN1B,(p-Y91-CDKN1C), CDK4,CDK6:CCND
  p-Y77-CDKN1A,p-Y88-CDKN1B,(p-Y91-CDKN1C) = any of p-Y77-CDKN1A, p-Y88-CDKN1B, p-Y91-CDKN1C
  p-Y77-CDKN1A: with O4'-phospho-L-tyrosine at 77
  p-Y88-CDKN1B: with O4'-phospho-L-tyrosine at 88
  p-Y91-CDKN1C: with O4'-phospho-L-tyrosine at 91
  (p-Y342-PTK6,p-Y397-LYN,p-Y226,Y393-ABL1,p-Y419-SRC,p-5Y-JAK2) = any of p-Y342-PTK6, p-Y397-LYN, p-Y226,Y393-ABL1, p-Y419-SRC(2-536) {O4'-phospho-L-tyrosine at 419}, p-12Y-JAK2
  p-Y342-PTK6: with O4'-phospho-L-tyrosine at 342
  p-Y397-LYN: with O4'-phospho-L-tyrosine at 397
  p-Y226,Y393-ABL1: with O4'-phospho-L-tyrosine at 226, O4'-phospho-L-tyrosine at 393
  p-12Y-JAK2: with O4'-phospho-L-tyrosine at 868, O4'-phospho-L-tyrosine at 966, O4'-phospho-L-tyrosine at 972, O4'-phospho-L-tyrosine at 1008, O4'-phospho-L-tyrosine at 813, O4'-phospho-L-tyrosine at 119, O4'-phospho-L-tyrosine at 221, O4'-phospho-L-tyrosine at 372, O4'-phospho-L-tyrosine at 373, O4'-phospho-L-tyrosine at 570, O4'-phospho-L-tyrosine at 637, O4'-phospho-L-tyrosine at 1007
Evidence (PubMed): 20107323, 18710949, 21715330, 17254966, 17908796, 10831586, 9325318, 19075005, 23007395, 20952511, 21423214, 16782892, 17254967, 25733683, 18414028, 14597415
Leads to: step 5

5. Translocation of CDK4/6:CCND complexes from the cytoplasm to the nucleus
Cyclin D:CDK4/6 complexes translocate to the nucleus from the cytoplasm at G1/S transition (Wang et al. 2008). This nuclear accumulation requires the binding to the Cip/Kip cyclin-dependent kinase (CDK) inhibitors CDKN1A (p21Cip), CDKN1B (p27Kip1) and probably also CDKN1C (p57Kip2), and the C-terminal NLS sequence of Cip/Kip proteins (LaBaer et al. 1997, Reynisdottir and Massagué 1997). Phosphorylations close to the NLS (at T145 in CDKN1A and T157 in CDKN1B) impede the nuclear localization of Cip/Kip proteins (Zhou et al. 2001, Shin et al. 2005) and potentially of CDK4/6:CCND complexes. One study suggested that tyrosine phosphorylation of p27 (CDKN1B) could facilitate the nuclear import of p27-bound CDK4 (Kardinal et al. 2006). However, others observed that endogenous Y88-phosphorylated p27Kip1, as well as overexpressed p27Kip1 phosphorylated by JAK2 was predominantly cytoplasmic (Jäkel et al. 2011). Effects of tyrosine phosphorylation of CDKN1A and CDKN1C on their localization have not been investigated.
In the absence of Cip/Kip proteins, a small number of CDK4/6:CCND complexes enter the nucleus through an unknown mechanism and phosphorylate target proteins (Bagui et al. 2003).
Reaction: CDK4,CDK6:CCND:CDKN1A,CDKN1B,(CDKN1C); CDK4,CDK6:CCND; (CDK4,CDK6:CCND:p-Y88-CDKN1B) [cytosol] -> CDK4,CDK6:CCND:CDKN1A,CDKN1B,(CDKN1C); CDK4,CDK6:CCND; (CDK4,CDK6:CCND:p-Y88-CDKN1B) [nucleoplasm]
Where:
  CDK4,CDK6:CCND:CDKN1A,CDKN1B,(CDKN1C); CDK4,CDK6:CCND; (CDK4,CDK6:CCND:p-Y88-CDKN1B) = any of CDK4/6:CCND:CDKN1A/B/C, CDK4:CCND, CDK6:CCND, CDK4,CDK6:CCND:p-Y88-CDKN1B
  CDK4:CCND = any of Cyclin D1:CDK4 complex, CDK4:CCND2, CDK4:CCND3
  Cyclin D1:CDK4 complex = complex of CCND1, Cdk4
  CDK4:CCND2 = complex of CCND2, Cdk4
  CDK4:CCND3 = complex of CCND3, Cdk4
  CDK6:CCND = any of CDK6:CCND1, CDK6:CCND2, CDK6:CCND3
  CDK6:CCND1 = complex of Cdk6, CCND1
  CDK6:CCND2 = complex of Cdk6, CCND2
  CDK6:CCND3 = complex of CCND3, Cdk6
  CDK4,CDK6:CCND:p-Y88-CDKN1B = complex of p-Y88-CDKN1B, CDK4,CDK6:CCND
Evidence (PubMed): 16195327, 9106657, 14517297, 18827403, 21423214, 11231573, 9042862, 15579463
Follows, from another pathway: PTK6 phosphorylates CDKN1B (in SCF(Skp2)-mediated degradation of p27/p21)
Leads to: step 6

6. CDK4/6:CCND complexes are activated by T-loop phosphorylation of CDK4/6
T-loop phosphorylation of CDK4 and CDK6 on threonine residues T172 and T177, respectively, is necessary for catalytic activity of complexes of CDK4 and CDK6 with D-type cyclins (CCND1, CCND2 and CCND3) (Kato, Matsuoka, Strom and Sherr 1994, Merzel-Schachter et al. 2013, Bisteau et al. 2013). These phosphorylations depend on prior D type cyclin binding (Kato, Matsuoka, Polyak et al. 1994, Bockstaele et al. 2006). The T-loop phosphorylation is not precluded by the association of CDK4/6:CCND complexes to Cip/Kip cyclin-dependent kinase (CDK) inhibitors CDKN1A (p21Cip) and CDKN1B (p27Kip1), however high expression levels of CDKN1B reduce the T172 phosphorylation of CDK4 (Kato, Matsuoka, Polyak et al. 1994, Bockstaele et al. 2006, Ray et al. 2009). Phosphorylation at tyrosine residue Y89 of CDKN1B (p27Kip1) bound to CDK4:CCND complexes was found to be necessary for phosphorylation of CDK4 by the CAK complex (composed of CDK7, CCNH and MAT1) in vitro, but not for the phosphorylation by CSK1 of S. pombe (Ray et al. 2009). T-loop phosphorylations of CDK4 and CDK6 are differentially regulated (Bockstaele et al. 2009). Especially, the T172 phosphorylation of CDK4 is strictly controlled by mitogenic and antimitogenic pathways (Paternot and Roger 2009), and it can be differentially regulated in cyclin D1:CDK4 and cyclin D3:CDK4 complexes (reviewed by Paternot et al. 2010). The T-loop T172 phosphorylation motif of CDK4 differs from the other cell cycle CDKs, including CDK6, by the presence of an adjacent proline residue (P173) that is evolutionarily conserved. This proline residue is required for T172 phosphorylation of CDK4 in vivo, but not for its in vitro phosphorylation by CAK. This indicates that CDK4 might be activated by other proline-directed kinases in vivo (Bockstaele et al. 2009). Nevertheless, in HCT116 colon carcinoma cell line, the activity of CDK7 is required for the T172 phosphorylation of CDK4 and the activity of CDK4/6:CCND complexes (Merzel Schachter et al. 2013, Bisteau et al. 2013). T170 phosphorylation of CDK7 facilitates the activity of CAK on CDK4 (Merzel Schachter et al. 2013). However, CDK7 inhibition in HCT116 cells does not preclude the T172 phosphorylation of CDK4:CCND complexes that are not associated with CDKN1A (Bisteau et al. 2013).
Phosphorylation of CDKN1A at serine residue S130 by CDK4/6 and CDK2 has been implicated as a pre-requisite for CAK-mediated phosphorylation of CDKN1A-bound CDK4 (Bisteau et al. 2013). Other kinases involved in phosphorylation of CDK4 at T172 remain to be defined (Bockstaele et al. 2009, Bisteau et al. 2013, reviewed by Paternot et al. 2010).
Reaction: CDK4,CDK6:CCND:CDKN1A,CDKN1B,(CDKN1C); CDK4,CDK6:CCND; (CDK4,CDK6:CCND:p-Y88-CDKN1B) + ATP -> ADP + p-T172-CDK4,p-T177-CDK6:CCND:CDKN1A,CDKN1B,(CDKN1C); p-T172-CDK4,p-T177-CDK6:CCND; (p-T172-CDK4,p-T177-CDK6:CCND:p-Y88-CDKN1B)
Location: nucleoplasm
Catalysed by: CAK, protein serine/threonine kinase activity (EC 2.7.11.-)
Where:
  p-T172-CDK4,p-T177-CDK6:CCND:CDKN1A,CDKN1B,(CDKN1C); p-T172-CDK4,p-T177-CDK6:CCND; (p-T172-CDK4,p-T177-CDK6:CCND:p-Y88-CDKN1B) = any of p-T172-CDK4,p-T177-CDK6:CCND:CDKN1A,CDKN1B,(CDKN1C), p-T177-CDK6:CCND, p-T172-CDK4:CCND, p-T172-CDK4,p-T177-CDK6:CCND:p-Y88-CDKN1B
  p-T172-CDK4,p-T177-CDK6:CCND:CDKN1A,CDKN1B,(CDKN1C) = complex of CDKN1A,CDKN1B,(CDKN1C), p-T172-CDK4,p-T177-CDK6:CCND
  CDKN1A,CDKN1B,(CDKN1C) = any of CDKN1A, CDKN1B, CDKN1C
  p-T172-CDK4,p-T177-CDK6:CCND = complex of p-T172-CDK4,p-T177-CDK6, CCND
  p-T172-CDK4,p-T177-CDK6 = any of p-T172-CDK4, p-T177-CDK6
  p-T172-CDK4: with O-phospho-L-threonine at 172
  p-T177-CDK6: with O-phospho-L-threonine at 177
  CCND = any of CCND1, CCND3, CCND2
  p-T177-CDK6:CCND = any of p-T177-CDK6:CCND1, p-T177-CDK6:CCND2, p-T177-CDK6:CCND3
  p-T177-CDK6:CCND1 = complex of p-T177-CDK6, CCND1
  p-T177-CDK6:CCND2 = complex of CCND2, p-T177-CDK6
  p-T177-CDK6:CCND3 = complex of p-T177-CDK6, CCND3
  p-T172-CDK4:CCND = any of p-T172-CDK4:CCND1, p-T172-CDK4:CCND2, p-T172-CDK4:CCND3
  p-T172-CDK4:CCND1 = complex of p-T172-CDK4, CCND1
  p-T172-CDK4:CCND2 = complex of CCND2, p-T172-CDK4
  p-T172-CDK4:CCND3 = complex of p-T172-CDK4, CCND3
  p-T172-CDK4,p-T177-CDK6:CCND:p-Y88-CDKN1B = complex of p-Y88-CDKN1B, p-T172-CDK4,p-T177-CDK6:CCND
  CAK = complex of CDK7, MNAT1, CCNH
Evidence (PubMed): 23622515, 20107323, 19075005, 16782892, 8139570, 19458076, 19487459, 23737759, 7954814
Leads to: step 7, step 11, step 15
Leads on, in another pathway, to: CDK4 inhibitors bind CDK4 (in Drug-mediated inhibition of CDK4/CDK6 activity); CDK6 inhibitors bind CDK6 (in Drug-mediated inhibition of CDK4/CDK6 activity)

7. Cyclin D:Cdk4/6 mediated phosphorylation of p130 (RBL2) and dissociation of phosphorylated p130 (RBL2) from DP1:E2F4/5 complex
At G1 entry from G0, p130 (RBL2) is phosphorylated on three threonine and serine residues by cyclin D1 dependent kinases CDK4 and/or CDK6, leading to dissociation of p130 (RBL2) from complexes it formed with E2F4 or E2F5 and DP1 or DP2. This is thought to promote translocation of E2F4 and E2F5, which lack nuclear localization signals, to the cytosol, allowing activating E2Fs (E2F1, E2F2 and E2F3) to bind E2F promoters and activate transcription of genes needed for G1 progression.
Reaction: p130:E2F4/5:DP1/2 + 3 ATP -> 3 ADP + E2F4,E2F5:TFDP1,TFDP2 + p-T401,S672,S1035-RBL2
Location: nucleoplasm
Catalysed by: p-T172-CDK4,p-T177-CDK6:CCND:CDKN1A,CDKN1B,(CDKN1C); p-T172-CDK4,p-T177-CDK6:CCND; (p-T172-CDK4,p-T177-CDK6:CCND:p-Y88-CDKN1B), cyclin-dependent protein serine/threonine kinase activity (EC 2.7.11.22)
Where:
  p130:E2F4/5:DP1/2 = complex of TFDP1,TFDP2, RBL2, E2F4/5
  TFDP1,TFDP2 = any of TFDP1, TFDP2
  E2F4/5 = any of E2F4, E2F5
  E2F4,E2F5:TFDP1,TFDP2 = complex of TFDP1,TFDP2, E2F4/5
  p-T401,S672,S1035-RBL2: with O-phospho-L-threonine at 401, O-phospho-L-serine at 672, O-phospho-L-serine at 1035
Evidence (PubMed): 11157749, 9144196
Leads to: step 10, step 8

8. Phosphorylated p130 (RBL2) binds SCF(Skp2):Cks1 complex
Phosphorylated p130 (RBL2) binds SCF (Skp2) ubiquitin ligase in complex with Cks1. Phosphorylation of p130 (RBL2) serine residue S672 by CDK4/6 is critical for this interaction.
Reaction: CUL1:SKP1:SKP2:CKS1B + p-T401,S672,S1035-RBL2 -> P-p130:SCF(Skp2):Cks1
Location: nucleoplasm
Where:
  CUL1:SKP1:SKP2:CKS1B = complex of CKS1B, CUL1:SKP1:SKP2
  CUL1:SKP1:SKP2 = complex of Skp1, CUL1, SKP2
  P-p130:SCF(Skp2):Cks1 = complex of CUL1:SKP1:SKP2:CKS1B, p-T401,S672,S1035-RBL2
Evidence (PubMed): 12435635
Follows, from another pathway: Association of Cks1 with SCF(Skp2) complex (in SCF(Skp2)-mediated degradation of p27/p21)
Leads to: step 9

9. Ubiquitination of p130 (RBL2) by SCF (Skp2)
As quiescent G0 cells reenter the cell cycle, p130 (RBL2) is phosphorylated by CDK4/6. This phosphorylated p130 (RBL2) binds ubiquitin ligase SCF (Skp2) in complex with Cks1, and is subsequently ubiquitinated and degraded similarly to p27, which is another target of SCF (Skp2).
Reaction: P-p130:SCF(Skp2):Cks1 + Ubiquitin -> Ub-P-p130 + CUL1:SKP1:SKP2:CKS1B
Location: nucleoplasm
Catalysed by: P-p130:SCF(Skp2):Cks1, ubiquitin-protein transferase activity (EC 6.3.2.19)
Where:
  Ubiquitin = any of RPS27A(1-76), UBA52(1-76), UBB(1-76), UBB(77-152), UBB(153-228), UBC(1-76), UBC(77-152), UBC(153-228), UBC(229-304), UBC(305-380), UBC(381-456), UBC(457-532), UBC(533-608), UBC(609-684)
  Ub-P-p130 = complex of Ubiquitin, p-T401,S672,S1035-RBL2
Evidence (PubMed): 12435635

10. Dephosphorylation of p107 by PP2A
Dephosphorylation of p130 (RBL2) by PP2A complex containing either PPP2R3B (B" beta) or PPP2R2A (B alpha) regulatory subunit plays a role in maintaining the equilibrium of hyperphosphorylated and hypophosphorylated p130 (RBL2), through counteracting action of cyclin dependent kinases (CDKs). It is assumed that PP2A dephosphorylates p130 (RBL2) on all three phosphorylation sites, but further experiments are needed to confirm this.
Reaction: 3 H2O + p-T401,S672,S1035-RBL2 -> 3 Pi + RBL2
Location: nucleoplasm
Catalysed by: PP2A with regulatory subunit B alpha or B" beta, phosphoprotein phosphatase activity (EC 3.1.3.55)
Where:
  PP2A with regulatory subunit B alpha or B" beta = complex of PP2A-subunit A, PPP2R3B,PPP2R2A, PP2A-catalytic subunit C
  PP2A-subunit A = any of PPP2R1A, PPP2R1B
  PPP2R3B,PPP2R2A = any of PPP2R3B, PPP2R2A
  PP2A-catalytic subunit C = any of PPP2CA, PPP2CB
Evidence (PubMed): 20663872

11. Cyclin D:CDK4/6 mediated phosphorylation of p107 (RBL1) and dissociation of phosphorylated p107 (p-RBL1) from DP1:E2F4 complex
In late G1, cyclin D dependent kinases CDK4 and CDK6 phosphorylate RBL1 (p107) on four serine and threonine residues (S964, S975, T369 and S640), leading to dissociation of phosphorylated RBL1 (p107) from E2F4 in complex with either DP-1 or DP-2. E2F4, which lacks nuclear localization signal, is then thought to translocate to the cytosol, allowing E2F promoter sites to become occupied by activating E2Fs (E2F1, E2F2, and E2F3), resulting in transcription of E2F targets needed for cell cycle progression.
Reaction: p107:E2F4:DP1/2 + 4 ATP -> 4 ADP + p-T369,S640,S964,S975-RBL1 + E2F4:TFDP1,TFDP2
Location: nucleoplasm
Catalysed by: p-T172-CDK4,p-T177-CDK6:CCND:CDKN1A,CDKN1B,(CDKN1C); p-T172-CDK4,p-T177-CDK6:CCND; (p-T172-CDK4,p-T177-CDK6:CCND:p-Y88-CDKN1B), cyclin-dependent protein serine/threonine kinase activity (EC 2.7.11.22)
Where:
  p107:E2F4:DP1/2 = complex of TFDP1,TFDP2, E2F4, RBL1
  p-T369,S640,S964,S975-RBL1: with O-phospho-L-threonine at 369, O-phospho-L-serine at 640, O-phospho-L-serine at 964, O-phospho-L-serine at 975
  E2F4:TFDP1,TFDP2 = complex of TFDP1,TFDP2, E2F4
Evidence (PubMed): 11884610, 7797074, 9144196
Leads to: step 12

12. Dephosphorylation of p107 by PP2A
Dephosphorylation of p107 (RBL1) by PP2A complex containing either PPP2R3B (B" beta) or PPP2R2A (B alpha) regulatory subunit plays a role in maintaining the equilibrium of hyperphosphorylated and hypophosphorylated p107 (RBL1), through counteracting action of cyclin dependent kinases (CDKs) throughout the cell cycle. It is assumed that PP2A dephosphorylates p107 (RBL1) on all four phosphorylation sites, but further experiments are needed to confirm this.
Reaction: p-T369,S640,S964,S975-RBL1 + 4 H2O -> 4 Pi + RBL1
Location: nucleoplasm
Catalysed by: PP2A with regulatory subunit B alpha or B" beta, phosphoprotein phosphatase activity (EC 3.1.3.55)
Evidence (PubMed): 20663872

13. RB1 translocates to the nucleus
Amino acid residues 860-876 in the C terminal part of RB1 constitute a bipartite nuclear localization signal (NLS), needed for translocation of RB1 from the cytosol to the nucleus. In the absence of the NLS, only a small portion of RB1 translocates to the nucleus, while a large portion of RB1 is retained in the cytosol (Zacksenhaus et al. 1993).
Reaction: RB1 [cytosol] -> RB1 [nucleoplasm]
Evidence (PubMed): 8336704
Leads to: step 14, step 15
Leads on, in another pathway, to: RB1 recruits APC/C:Cdh1 complex to SKP2 (in APC/C:Cdh1 mediated degradation of Cdc20 and other APC/C:Cdh1 targeted proteins in late mitosis/early G1)

14. RB1 binds and inhibits E2F1/2/3:DP1/2 complexes
RB1 tumor suppressor, the product of the retinoblastoma susceptibility gene, binds to E2F transcription factors E2F1, E2F2 and E2F3, presumably heterodimerized with TFDP1 or TFDP2. The interaction involves the pocket domain of RB1. RB1 binding inhibits transcriptional activity of E2F1/2/3:TFDP1/2 complexes, resulting in prevention of G1/S transition (Chellappan et al. 1991, Bagchi et al. 1991, Chittenden et al. 1991, Lees et al. 1993, Hiebert 1993, Wu et al. 2001). Once RB1 is phosphorylated on serine residue S795 by Cyclin D:CDK4/6 complexes, it can no longer associate with and inhibit E2F1/2/3:TFDP1/2 complexes. Thus, CDK4/6-mediated phosphorylation of RB1 leads to transcriptional activation of E2F1/2/3 target genes needed for the S phase of the cell cycle (Connell-Crowley et al. 1997).
Reaction: RB1 + E2F1,E2F2,E2F3:TFDP1,TFDP2 -> RB1:DP1/2:E2F1/2/3
Location: nucleoplasm
Negative regulators: p-T172-CDK4,p-T177-CDK6:CCND:CDKN1A,CDKN1B,(CDKN1C); p-T172-CDK4,p-T177-CDK6:CCND; (p-T172-CDK4,p-T177-CDK6:CCND:p-Y88-CDKN1B) (active unit: p-T172-CDK4,p-T177-CDK6:CCND) | Cyclin E:p-T160-CDK2
Where:
  E2F1,E2F2,E2F3:TFDP1,TFDP2 = complex of E2F1/2/3, TFDP1,TFDP2
  E2F1/2/3 = any of E2F1, E2F2, E2F3
  RB1:DP1/2:E2F1/2/3 = complex of RB1, E2F1,E2F2,E2F3:TFDP1,TFDP2
  Cyclin E:p-T160-CDK2 = complex of p-T160-CDK2, Cyclin E
  p-T160-CDK2: with O-phospho-L-threonine at 160
  Cyclin E = any of CCNE1, CCNE2
Evidence (PubMed): 1828393, 8246996, 11719808, 9190208, 1828394, 1828392, 8497257

15. Cyclin D:CDK4/6 phosphorylates RB1 and prevents RB1 binding to E2F1/2/3:DP1/2 complexes
CDK4 and CDK6, in complex with D type cyclins (CCND1, CCND2 or CCND3) monophosphorylate RB1 (Narasimha et al. 2014). In G1, any serine or threonine residue on RB1 can be monophosphorylated by CDK4/CDK6 in complex with cyclin D. Studies have implicated progressive phosphorylation of RB1 by CDK2. CDK4/CDK6-mediated monophosphorylation is a pre-requisite for hyperphosphorylation of RB1 mediated by the complex of CDK2 and E type cyclins (CCNE1 or CCNE2) (Connell-Crowley et al. 1997, Lundberg and Weinberg 1998, Brown et al. 1999, Harbour et al. 1999, Yu et al. 2000, Ezhevsky et al. 2001). Some studies imply that CDK4/CDK6 activity results in RB1 hyperphosphorylation in late G1 phase, while the CDK2:CCNE complex takes over the role of RB1 hyperphosphorylation at S phase entry (Chung et al. 2019). Several studies have shown that the complex of CDK4/CDK6 and cyclin D monophosphorylates RB1 on any of the fourteen in vivo phosphorylated RB1 residues (out of sixteen predicted CDK-target sites). Monophosphorylation at different residues has different consequences on RB1 protein-protein interactions (Narasimha et al. 2014, Sanidas et al. 2019).
Reaction: RB1 + ATP -> ADP + monophosphorylated RB1
Location: nucleoplasm
Catalysed by: p-T172-CDK4,p-T177-CDK6:CCND:CDKN1A,CDKN1B,(CDKN1C); p-T172-CDK4,p-T177-CDK6:CCND; (p-T172-CDK4,p-T177-CDK6:CCND:p-Y88-CDKN1B), cyclin-dependent protein serine/threonine kinase activity (EC 2.7.11.22)
Negative regulators: p-T172-CDK4:CCND:CDK4 inhibitors (active unit: CDK4 inhibitors) | p-T177-CDK6:CCND:CDK6 inhibitors (active unit: CDK6 inhibitors)
Where:
  monophosphorylated RB1 = any of p-S230-RB1, p-S249-RB1, p-T252-RB1, p-S608-RB1, p-S612-RB1, p-S780-RB1, p-S788-RB1, p-S795-RB1, p-S807-RB1, p-S811-RB1, p-T356-RB1, p-T373-RB1, p-T821-RB1, p-T826-RB1
  p-S230-RB1: with O-phospho-L-serine at 230
  p-S249-RB1: with O-phospho-L-serine at 249
  p-T252-RB1: with O-phospho-L-threonine at 252
  p-S608-RB1: with O-phospho-L-serine at 608
  p-S612-RB1: with O-phospho-L-serine at 612
  p-S780-RB1: with O-phospho-L-serine at 780
  p-S788-RB1: with O-phospho-L-serine at 788
  p-S795-RB1: with O-phospho-L-serine at 795
  p-S807-RB1: with O-phospho-L-serine at 807
  p-S811-RB1: with O-phospho-L-serine at 811
  p-T356-RB1: with O-phospho-L-threonine at 356
  p-T373-RB1: with O-phospho-L-threonine at 373
  p-T821-RB1: with O-phospho-L-threonine at 821
  p-T826-RB1: with O-phospho-L-threonine at 826
  p-T172-CDK4:CCND:CDK4 inhibitors = any of p-T172-CDK4:CCND1:CDK4 inhibitors (CCND1), p-T172-CDK4:CCND2:CDK4 inhibitors (CCND2), p-T172-CDK4:CCND3:CDK4 inhibitors (CCND3)
  p-T172-CDK4:CCND1:CDK4 inhibitors (CCND1) = complex of CDK4 inhibitors (CCND1), p-T172-CDK4:CCND1
  CDK4 inhibitors (CCND1) = any of LY2835219, alvocidib, fascaplysin, G1T38, PD-0332991, R547, RGB-286638, LEE011, P276-00, RO0505124, RO0506220, G1T28, P1446A, SHR6390, K00024, ebvaciclib, milciclib
  LY2835219 = abemaciclib [Guide to Pharmacology:7382]
  alvocidib = alvocidib [Guide to Pharmacology:5680]
  fascaplysin = fascaplysin [Guide to Pharmacology:5969]
  G1T38 = lerociclib [Guide to Pharmacology:10313]
  PD-0332991 = palbociclib [Guide to Pharmacology:7380]
  R547 = R547 [Guide to Pharmacology:5707]
  RGB-286638 = RGB-286638 [Guide to Pharmacology:7744]
  LEE011 = ribociclib [Guide to Pharmacology:7383]
  P276-00 = riviciclib [Guide to Pharmacology:7934]
  RO0505124 = Ro-0505124 [Guide to Pharmacology:8203]
  RO0506220 = Ro-0506220 [PubChem Compound:9933545]
  G1T28 = trilaciclib [Guide to Pharmacology:9626]
  P1446A = voruciclib [Guide to Pharmacology:9923]
  SHR6390 = dalpiciclib [Guide to Pharmacology:11189]
  K00024 = Cdk4 inhibitor [Guide to Pharmacology:5950]
  ebvaciclib = PF-06873600 [Guide to Pharmacology:10426]
  milciclib = milciclib [Guide to Pharmacology:7938]
  p-T172-CDK4:CCND2:CDK4 inhibitors (CCND2) = complex of CDK4 inhibitors (CCND2), p-T172-CDK4:CCND2
  CDK4 inhibitors (CCND2) = any of LY2835219, SHR6390, PD-0332991
  p-T172-CDK4:CCND3:CDK4 inhibitors (CCND3) = complex of CDK4 inhibitors (CCND3), p-T172-CDK4:CCND3
  CDK4 inhibitors (CCND3) = any of LY2835219, SCH727965, PD-0332991, LEE011, SHR6390
  SCH727965 = dinaciclib [Guide to Pharmacology:7379]
  p-T177-CDK6:CCND:CDK6 inhibitors = any of p-T177-CDK6:CCND1:CDK6 inhibitors (CCND1), p-T177-CDK6:CCND2:CDK6 inhibitors (CCND2), p-T177-CDK6:CCND3:CDK6 inhibitors (CCND3)
  p-T177-CDK6:CCND1:CDK6 inhibitors (CCND1) = complex of p-T177-CDK6:CCND1, CDK6 inhibitors (CCND1)
  CDK6 inhibitors (CCND1) = any of LY2835219, SCH727965, fascaplysin, PD-0332991, LEE011, P1446A, SHR6390, ebvaciclib
  p-T177-CDK6:CCND2:CDK6 inhibitors (CCND2) = complex of p-T177-CDK6:CCND2, CDK6 inhibitors (CCND2)
  CDK6 inhibitors (CCND2) = any of PD-0332991, LY2835219, SHR6390
  p-T177-CDK6:CCND3:CDK6 inhibitors (CCND3) = complex of p-T177-CDK6:CCND3, CDK6 inhibitors (CCND3)
  CDK6 inhibitors (CCND3) = any of G1T38, G1T28, SHR6390, PD-0332991, P276-00, LEE011
Evidence (PubMed): 10207050, 10499802, 30711375, 9190208, 11416152, 9447971, 11032757, 24876129, 31543423
Leads on, in another pathway, to: E2F1 binds the TK1 gene promoter (in G1/S-Specific Transcription); E2F1 binds the CDC25A gene promoter (in G1/S-Specific Transcription); E2F1 binds the CDT1 gene promoter (in G1/S-Specific Transcription); E2F1 binds the CCNE1 gene promoter (in G1/S-Specific Transcription); E2F1, E2F2, or E2F3 and SP1 bind p14ARF promoter (in Oncogene Induced Senescence); E2F1 binds the CDK1 gene promoter (in G1/S-Specific Transcription); E2F1 binds the DHFR gene promoter (in G1/S-Specific Transcription); E2F1 binds the POLA1 gene promoter (in G1/S-Specific Transcription); G1/S-Specific Transcription; E2F1 binds BBC3 (PUMA) promoter (in Activation of PUMA and translocation to mitochondria); E2F1 binds the ORC1 gene promoter (in G1/S-Specific Transcription); E2F1 binds the PCNA gene promoter (in G1/S-Specific Transcription); E2F1 binds the CDC6 gene promoter (in G1/S-Specific Transcription); E2F1 binds the RRM2 gene promoter (in G1/S-Specific Transcription); TYMS gene expression (in G1/S-Specific Transcription); E2F1 binds the CDC45 gene promoter (in G1/S-Specific Transcription); E2F1 binds the FBXO5 gene promoter (in G1/S-Specific Transcription); E2F1 binds the CCNA1 gene promoter (in G1/S-Specific Transcription); Association of Rb with Cyclin E:Cdk2 complexes (in Cyclin E associated events during G1/S transition); PP2A mediated localization of RB1 protein in chromatin (in Inhibition of replication initiation of damaged DNA by RB1/E2F1); E2F1 binds PMAIP1 (NOXA) promoter (in Activation of NOXA and translocation to mitochondria)

Members (sub-pathways included) (47): ABL1, CCND1, CCND2, CCND3, CCNE1, CCNE2, CCNH, CDK2, CDK4, CDK6, CDK7, CDKN1A, CDKN1B, CDKN1C, CDKN2A, CDKN2B, CDKN2C, CDKN2D, CKS1B, CUL1, E2F1, E2F2, E2F3, E2F4, E2F5, JAK2, LYN, MNAT1, PPP2CA, PPP2CB, PPP2R1A, PPP2R1B, PPP2R2A, PPP2R3B, PTK6, RB1, RBL1, RBL2, RPS27A, SKP1, SKP2, SRC, TFDP1, TFDP2, UBA52, UBB, UBC